Gadodiamide Drug Metabolism (SMP0130572, PW132240)

Organism: Homo sapiens
Category: Metabolite Pathway / Metabolic

Proteins
Solute carrier organic anion transporter family member 1B1 (SLCO1B1, Q9Y6L6)

Compounds and other labels in the diagram
Gadodiamide; Liver

Description
Gadodiamide is a drug that is not metabolized by the human body as determined by current research and biotransformer analysis. Gadodiamide passes through the liver and is then excreted from the body mainly through the kidney.

References
PMID 29126136, PMID 10358072, PMID 10601278, PMID 10644574